Reaction: propanoate (MNXM1094052) + NH4(+) (MNXM729302) = propanamide (MNXM12762) + H2O (WATER)
Mass and charge balanced.
Compounds:
- propanoate (MNXM1094052; chebi:17272), C3H5O2, charge -1, SMILES CCC(=O)[O-]
- NH4(+) (MNXM729302; chebi:28938), H4N, charge 1, SMILES [H][N+]([H])([H])[H]
- propanamide (MNXM12762; chebi:45422), C3H7NO, charge 0, SMILES CCC(N)=O
- H2O (WATER; mnx:WATER), H2O, charge 0, SMILES [H]O[H]

The same reaction in each source database:
- MetaCyc: propionamide + H2O => propanoate + ammonium
- Rhea: propanamide + H2O = propanoate + NH4(+)
- SABIO-RK: H2O + Propionamide = NH3 + Propanoate
- ModelSEED: H2O + propanamide = NH3 + Propionate

Names: amidase
EC numbers: 3.5.1.4 (amidase)
Source identifiers: MetaCyc RXN-14727, Rhea 68112, SABIO-RK 14159, ModelSEED rxn46126
MetaNetX MNXR118878
